Cse1l: innate immunity interactions
Curated in InnateDB. Organism: Mus musculus.

- Eed interacts with Cse1l (physical association). coimmunoprecipitation, stem cell, embryo, PMID 24457600; affinity chromatography technology, PMID 24457600